A compound

## Properties
  Formula: C37H35N2O9S3. 2Na
  Exact mass: 793.1300
  Mol weight: 793.86

The compound described above: Light green SF
KEGG compound C19439
Also called: C.I. Acid green 5

## Cross-references
  CAS: 5141-20-8
  PubChem: 124490111
